Organism: Homo sapiens
Source: CORUM
Cell line: in vitro
Purification: gst pull down; electrophoretic mobility shift assay
Reference: PMID 15187081

Subunits (3):
- MED1 (mediator complex subunit 1): Mediator of RNA polymerase II transcription subunit 1
- NR1H4 (nuclear receptor subfamily 1 group H member 4): Bile acid receptor
- RXRA (retinoid X receptor alpha): Retinoic acid receptor RXR-alpha

Complex: MED1-NR1H4-RXRA complex
The FXR (NR4H1) agonist chenodiol (CDCA) enhances the formation of the MED1-NR1H4-RXRA complex.
Synonyms: DRIP205-FXR-RXRA complex
Functions: nucleus; positive regulation of DNA-templated transcription; cellular response to bile acid
Drugs: Using qRT-PCR experiments in HepG2 cells, it was shown that chenodiol (CDCA) increases the activity of the MED1-NR1H4-RXRA complex (PMID: 15187081).
